Salb-GEM: Metabolite Repair
Organism: Streptomyces albus J1074
3 reactions and 1 gene.
The model file names no subsystems; reactions are grouped by the subsystem or pathway that their identifiers have in BiGG, VMH, KEGG or MetaCyc, so a group may be only a fragment of its pathway.

- (R)-NADHX → (S)-NADHX in the cytoplasm. NADHX epimerase (EC 5.1.99.6), encoded by XNR_3773. Included by getModelFromHomology
- (R)-NADPHX → (S)-NADPHX in the cytoplasm. NADPHX epimerase (EC 5.1.99.6), encoded by XNR_3773. Included by getModelFromHomology
- ADP + (S)-NADPHX → AMP + H+ + Nicotinamide adenine dinucleotide phosphate - reduced + Phosphate in the cytoplasm. (S)-NADPHX dehydratase (EC 4.2.1.136), encoded by XNR_3773. Included by getModelFromHomology